Glycine, serine and threonine metabolism in Streptococcus pneumoniae R6
Subsystem of Dias2019 - GSM model of S. pneumoniae R6 (BioModels BIOMD0000001090), a genome-scale metabolic model of Streptococcus pneumoniae R6. It holds 11 reactions and 15 genes.

1. ATP+L-Aspartate=>ADP+4-Phospho-L-aspartate (R00480_C3_cytop), EC 2.7.2.4
   L-Aspartate + ATP => 4-Phospho-L-aspartate + ADP  (cytoplasmic)
   Genes: lysC

2. 4-Phospho-L-aspartate+NADPH+H+=>L-Aspartate4-semialdehyde+Orthophosphate+NADP+ (R02291_C3_cytop), EC 1.2.1.11
   H+ + 4-Phospho-L-aspartate + NADPH => NADP+ + L-Aspartate 4-semialdehyde + Orthophosphate  (cytoplasmic)
   Genes: asd

3. L-Aspartate4-semialdehyde+NADPH+H+=>L-Homoserine+NADP+ (R01775_C3_cytop), EC 1.1.1.3
   H+ + L-Aspartate 4-semialdehyde + NADPH => L-Homoserine + NADP+  (cytoplasmic)
   Genes: hom

4. ATP+L-Homoserine=>ADP+O-Phospho-L-homoserine (R01771_C3_cytop), EC 2.7.1.39
   L-Homoserine + ATP => O-Phospho-L-homoserine + ADP  (cytoplasmic)
   Genes: thrB

5. O-Phospho-L-homoserine+H2O=>L-Threonine+Orthophosphate (R01466_C3_cytop), EC 4.2.3.1
   H2O + O-Phospho-L-homoserine => Orthophosphate + L-Threonine  (cytoplasmic)
   Genes: thrC

6. L-Threonine=>2-Oxobutanoate+NH3 (R00996_C3_cytop), EC 4.3.1.19
   L-Threonine => NH3 + 2-Oxobutanoate  (cytoplasmic)
   Genes: ilvA

7. L-Aspartate4-semialdehyde+NADH+H+=>L-Homoserine+NAD+ (R01773_C3_cytop), EC 1.1.1.3
   NADH + H+ + L-Aspartate 4-semialdehyde => L-Homoserine + NAD+  (cytoplasmic)
   Genes: hom

8. 5,10-Methylenetetrahydrofolate+Glycine+H2O=>Tetrahydrofolate+L-Serine (R00945_C3_cytop), EC 2.1.2.1
   H2O + 5,10-Methylenetetrahydrofolate + Glycine => Tetrahydrofolate + L-Serine  (cytoplasmic)
   Genes: glyA

9. L-Serine=>Pyruvate+NH3 (R00220_C3_cytop), EC 4.3.1.17, 4.3.1.19
   L-Serine => NH3 + Pyruvate  (cytoplasmic)
   Genes: spr0404 or spr0410 or sdaB or sdaA or ilvA

10. L-Serine+Indoleglycerolphosphate=>L-Tryptophan+D-Glyceraldehyde3-phosphate+H2O (R02722_C3_cytop), EC 4.2.1.20
   Indoleglycerol phosphate + L-Serine => H2O + L-Tryptophan + D-Glyceraldehyde 3-phosphate  (cytoplasmic)
   Genes: (trpA and trpB) or trpB

11. 2-Phospho-D-glycerate<=>3-Phospho-D-glycerate (R01518_C3_cytop), EC 5.4.2.1
   2-Phospho-D-glycerate <=> 3-Phospho-D-glycerate  (cytoplasmic)
   Genes: gpmB or gpmB or gpmA